Therapeutic mechanisms of EVs in chronic wound healing
Extracellular vesicles in chronic wound therapy: engineering strategies and advanced delivery systems for enhanced regeneration. Le Ding, et al. Mater Today Bio. 2025 Dec;35(NA). PMC13014227, F2

Therapeutic mechanisms of EVs in chronic wound healing. Schematic illustration of key signaling pathways involved in EV-mediated skin repair. EVs suppress inflammation via miR-20a-mediated inhibition of the JAK/STAT pathway and miR-146a-induced suppression of the NF-κB pathway. VEGF and EGF carried by EVs activate the PI3K/AKT/mTOR and Ras/MEK/ERK pathways, respectively. miR-21 and miR-145 further enhance angiogenesis by targeting both pathways. Wnt proteins in EVs activate the β-catenin pathway to promote cell proliferation. Anti-fibrotic effects are achieved through 14-3-3ζ, which binds to phosphorylated LATS and subsequently to phosphorylated YAP, resulting in cytoplasmic retention of YAP and preventing its translocation into the nucleus, thereby reducing abnormal cell proliferation and scar formation. miR-145 and miR-125b suppress the TGF-β/Smad2/3 pathway, reducing fibrosis

Automatic matches of the figure's words to Homo sapiens gene names (unchecked): EGF, SMAD2, SMAD3, MTOR
